Data on one enzyme class from the literature (BRENDA)
Reaction: dTDP-6-deoxy-beta-L-talose + NAD(P)+ = dTDP-4-dehydro-beta-L-rhamnose + NAD(P)H + H+

Substrates and products:
- dTDP-6-deoxy-beta-L-lyxo-4-hexulose + NADH + H+ -> dTDP-6-deoxy-beta-L-talose + NAD+; Kitasatospora kifunensis, Kitasatospora kifunensis MJM341 [Karki 2010]
- dTDP-6-deoxy-L-glucose-lyxo-4-hexulose + NADH + H+ -> dTDP-6-deoxy-L-talose + NAD+; Kitasatospora kifunensis [Karki 2010]
- dTDP-6-deoxy-L-lyxo-4-hexulose + NADH + H+ -> dTDP-6-deoxy-beta-L-talose + NAD+; Aggregatibacter actinomycetemcomitans, Aggregatibacter actinomycetemcomitans NCTC 9710 [Nakano 2000]

Cofactors:
- NADH; Aggregatibacter actinomycetemcomitans, Kitasatospora kifunensis [Nakano 2000, Karki 2010]

pH optimum:
- 7.5 (assay at); Kitasatospora kifunensis [Karki 2010]

Temperature optimum:
- 37 °C (assay at); Kitasatospora kifunensis [Karki 2010]

Cloning:
- expressed in Escherichia coli BL21 (DE3) cells; Kitasatospora kifunensis [Karki 2010]
- expressed in Escherichia coli BL21 cells; Aggregatibacter actinomycetemcomitans [Nakano 2000]
- expression in Escherichia coli; Kitasatospora kifunensis [Karki 2010]

Purification:
- chitin bead chromatography and amylose column chromatography; Aggregatibacter actinomycetemcomitans [Nakano 2000]
- Ni-NTA agarose column chromatography; Kitasatospora kifunensis [Karki 2010]
- recombinant protein; Kitasatospora kifunensis [Karki 2010]

Enzyme: EC 1.1.1.344: dTDP-6-deoxy-L-talose 4-dehydrogenase [NAD(P)+].
Class: Oxidoreductases > Acting on the CH-OH group of donors > With NAD+ or NADP+ as acceptor
Synonyms: dTDP-6-deoxy-L-lyxo-4-hexulose reductase, TAL, thymidine diphosphate-6-deoxy-L-lyxo-4-hexulose reductase, tll
KEGG pathways: Biosynthesis of secondary metabolites; Polyketide sugar unit biosynthesis
MetaCyc pathways: superpathway of dTDP-glucose-derived O-antigen building blocks biosynthesis
Protein:
- Aggregatibacter actinomycetemcomitans, Aggregatibacter actinomycetemcomitans NCTC 9710, Kitasatospora kifunensis MJM341 [Nakano 2000, Karki 2010]
- tal (E5F146); Kitasatospora kifunensis [Karki 2010]
Names used:
- dTDP-6-deoxy-L-lyxo-4-hexulose reductase; Aggregatibacter actinomycetemcomitans, Kitasatospora kifunensis [Nakano 2000, Karki 2010]
- TAL; Kitasatospora kifunensis [Karki 2010]
- thymidine diphosphate-6-deoxy-L-lyxo-4-hexulose reductase; Aggregatibacter actinomycetemcomitans [Nakano 2000]
- tll; Aggregatibacter actinomycetemcomitans [Nakano 2000]

References:
[Nakano 2000] Nakano, Y.; Suzuki, N.; Yoshida, Y.; Nezu, T.; Yamashita, Y.; Koga, T. Thymidine diphosphate-6-deoxy-L-lyxo-4-hexulose reductase synthesizing dTDP-6-deoxy-L-talose from Actinobacillus actinomycetemcomitans (2000), J. Biol. Chem., 275, 6806-6812.
[Karki 2010] Karki, S.; Yoo, H.G.; Kwon, S.Y.; Suh, J.W.; Kwon, H.J. Cloning and in vitro characterization of dTDP-6-deoxy-L-talose biosynthetic genes from Kitasatospora kifunensis featuring the dTDP-6-deoxy-L-lyxo-4-hexulose reductase that synthesizes dTDP-6-deoxy-L-talose (2010), Carbohydr. Res., 345, 1958-1962.